Polyketide biosynthesis in Pyricularia oryzae (strain 70-15 / ATCC MYA-4617 / FGSC 8958) (Rice blast fungus) (Magnaporthe oryzae)

Class: Polyketide biosynthesis

Member: FAD-linked oxidoreductase OXR1, gene OXR1, UniProt G4N285, EC 1.-.-.-
  dihydropyriculol + A => pyriculol + AH2 [RHEA:63972] PMID:27902426
  dihydropyriculariol + A => pyriculariol + AH2 [RHEA:63976] PMID:27902426
  Cofactors: FAD
  Function: FAD-linked oxidoreductase; part of the gene cluster that mediates the biosynthesis of pyriculol and pyriculariol, two heptaketides that induce lesion formation upon application on rice leaves but are dispensable for pathogenicity (PubMed:27902426). The highly reducing polyketide synthase synthesizes the heptaketide backbone of pyriculol and pyriculariol (PubMed:27902426). Pyriculol and pyriculariol contain several hydroxyl moieties and double bonds, so it can be assumed that several reduction steps occur during biosynthesis. These reactions could be executed by PKS19 itself or partly by the tailoring enzymes OXR1, OXR2, RED1, RED2 or RED3, identified within the cluster (Probable). The FAD-linked oxidoreductase OXR1 is the only tailoring enzyme for which the function has been determined yet, and is involved in the oxidation of dihydropyriculol and dihydropyriculariol into pyriculol and pyriculariol, respectively (PubMed:27902426).
  Evidence for the pathway: experimental (PMID:27902426)
Member: FAD-linked oxidoreductase OXR2, gene OXR2, UniProt G4N287, EC 1.-.-.-
  Cofactors: FAD
  Function: FAD-linked oxidoreductase; part of the gene cluster that mediates the biosynthesis of pyriculol and pyriculariol, two heptaketides that induce lesion formation upon application on rice leaves but are dispensable for pathogenicity (PubMed:27902426). The highly reducing polyketide synthase synthesizes the heptaketide backbone of pyriculol and pyriculariol (PubMed:27902426). Pyriculol and pyriculariol contain several hydroxyl moieties and double bonds, so it can be assumed that several reduction steps occur during biosynthesis. These reactions could be executed by PKS19 itself or partly by the tailoring enzymes OXR1, OXR2, RED1, RED2 or RED3, identified within the cluster (Probable). The FAD-linked oxidoreductase OXR1 is the only tailoring enzyme for which the function has been determined yet, and is involved in the oxidation of dihydropyriculol and dihydropyriculariol into pyriculol and pyriculariol, respectively (PubMed:27902426).
  Evidence for the pathway: curator inference (PMID:27902426)
Member: Highly reducing polyketide synthase 19, gene PKS19, UniProt G4N296, EC 2.3.1.-
  Function: Highly reducing polyketide synthase; part of the gene cluster that mediates the biosynthesis of pyriculol and pyriculariol, two heptaketides that induce lesion formation upon application on rice leaves but are dispensable for pathogenicity (PubMed:27902426). The highly reducing polyketide synthase synthesizes the heptaketide backbone of pyriculol and pyriculariol (PubMed:27902426). Pyriculol and pyriculariol contain several hydroxyl moieties and double bonds, so it can be assumed that several reduction steps occur during biosynthesis. These reactions could be executed by PKS19 itself or partly by the tailoring enzymes OXR1, PXR2, RED1, RED2 or RED3, identified within the cluster (Probable). The FAD-linked oxidoreductase OXR1 is the only tailoring enzyme for which the function has been determined yet, and is involved in the oxidation of dihydropyriculol and dihydropyriculariol into pyriculol and pyriculariol, respectively (PubMed:27902426).
  Evidence for the pathway: experimental (PMID:27902426)
Member: Short-chain dehydrogenase RED1, gene RED1, UniProt G4N286, EC 1.1.1.-
  Function: Short-chain dehydrogenase; part of the gene cluster that mediates the biosynthesis of pyriculol and pyriculariol, two heptaketides that induce lesion formation upon application on rice leaves but are dispensable for pathogenicity (PubMed:27902426). The highly reducing polyketide synthase synthesizes the heptaketide backbone of pyriculol and pyriculariol (PubMed:27902426). Pyriculol and pyriculariol contain several hydroxyl moieties and double bonds, so it can be assumed that several reduction steps occur during biosynthesis. These reactions could be executed by PKS19 itself or partly by the tailoring enzymes OXR1, OXR2, RED1, RED2 or RED3, identified within the cluster (Probable). The FAD-linked oxidoreductase OXR1 is the only tailoring enzyme for which the function has been determined yet, and is involved in the oxidation of dihydropyriculol and dihydropyriculariol into pyriculol and pyriculariol, respectively (PubMed:27902426).
  Evidence for the pathway: curator inference (PMID:27902426)
Member: Short-chain dehydrogenase RED2, gene RED2, UniProt G4N290, EC 1.1.1.-
  Function: Short-chain dehydrogenase; part of the gene cluster that mediates the biosynthesis of pyriculol and pyriculariol, two heptaketides that induce lesion formation upon application on rice leaves but are dispensable for pathogenicity (PubMed:27902426). The highly reducing polyketide synthase synthesizes the heptaketide backbone of pyriculol and pyriculariol (PubMed:27902426). Pyriculol and pyriculariol contain several hydroxyl moieties and double bonds, so it can be assumed that several reduction steps occur during biosynthesis. These reactions could be executed by PKS19 itself or partly by the tailoring enzymes OXR1, OXR2, RED1, RED2 or RED3, identified within the cluster (Probable). The FAD-linked oxidoreductase OXR1 is the only tailoring enzyme for which the function has been determined yet, and is involved in the oxidation of dihydropyriculol and dihydropyriculariol into pyriculol and pyriculariol, respectively (PubMed:27902426).
  Evidence for the pathway: curator inference (PMID:27902426)
Member: Short-chain dehydrogenase RED3, gene RED3, UniProt G4N292, EC 1.1.1.-
  Function: Short-chain dehydrogenase; part of the gene cluster that mediates the biosynthesis of pyriculol and pyriculariol, two heptaketides that induce lesion formation upon application on rice leaves but are dispensable for pathogenicity (PubMed:27902426). The highly reducing polyketide synthase synthesizes the heptaketide backbone of pyriculol and pyriculariol (PubMed:27902426). Pyriculol and pyriculariol contain several hydroxyl moieties and double bonds, so it can be assumed that several reduction steps occur during biosynthesis. These reactions could be executed by PKS19 itself or partly by the tailoring enzymes OXR1, OXR2, RED1, RED2 or RED3, identified within the cluster (Probable). The FAD-linked oxidoreductase OXR1 is the only tailoring enzyme for which the function has been determined yet, and is involved in the oxidation of dihydropyriculol and dihydropyriculariol into pyriculol and pyriculariol, respectively (PubMed:27902426).
  Evidence for the pathway: curator inference (PMID:27902426)
